Potential biosynthetic pathway of the 21 core structures of HMOs (A) and a comprehensive scheme to show characteristic features of HMOs with focus on branching and elongation events (B)
Recent advances in the science of human milk oligosaccharides. Tadasu Urashima, et al. BBA Adv. 2025;7(NA). PMC11847054, F1

The potential biosynthetic pathway of the 21 core structures of HMOs (A) and a comprehensive scheme to show characteristic features of HMOs with focus on branching and elongation events (B). Fig. 1(A) and (B) are adapted from Fig. 1, Urashima, T. et al., Comprehensive Glycosci. (second edition), vol.5 (2021) pp389–439, ref. [2]
